Decreased, Eye size
Key event 1878, AOP-Wiki

Level of organisation: Organ
Organ: eye
Component: process microphthalmia (MP:0001297), object eye (UBERON:0000970), action decreased
Upstream events: Decreased, Triiodothyronine (T3); Decrease, Cell proliferation
Downstream events: Altered, Visual function
Taxa (evidence): zebrafish
Life stages: Larval development

Part of:
- Thyroperoxidase inhibition leading to altered visual function via decreased eye size (AOP 364, as key event)
- Inhibition of Fyna leading to increased mortality via decreased eye size (Microphthalmos) (AOP 399, as key event)

How it works:
Animals show a wide variation in relative eye size (compared to body size) both within and between species. Eye size is directly related to visual ability. Eye size, and in particular the eye to body ratio, gives a lot of information about the quality of vision of the individual but also about its lifestyle. For example, eye size provides information on nocturnal and diurnal lifestyles in mammals (Kirk, 2006). Previous studies of eye design suggest a common organizing principle about how the activity pattern is reflected in the size and shape of the eyes (Hall, 2008).
Large eyes generally have greater visual sensitivity as they have relatively large corneas and lenses, e.g. in primates (e.g (Kirk, 2006; Ross and Kirk, 2007), birds (e.g (Brooke et al., 1999; Hall, 2008), lizards (Hall, 2008), fish (e.g. (Bejarano-Escobar et al., 2010; Karvonen and Seppälä, 2008) and other species. Increasing the size of the whole eye can increase resolution or sensitivity without having to decrease the other. For example, a larger eye with a longer focal length may be more sensitive without loss of acuity, or it may be more acute without loss of sensitivity. However, a constraint for large eyes is that they must always fit inside an animal's head and are associated with increased development and maintenance costs (Caves et al., 2017).
Microphthalmia is a congenital ocular deformation characterized by abnormally small eyes, with or without structural abnormalities (Le et al., 2012). Microphthalmia can occur as a consequence of a number of potential mechanisms, including but not limited to general developmental delay, increased cell death, reduced cell proliferation, and reduced cell differentiation within the developing eye (Stenkamp et al., 2002).

How it is measured or detected:
- Use of plasticine spherical ball (Brooke et al., 1999)
- Ocular biometry (Kang and Wildsoet, 2016)
- Relative eye size: larger corneal diameters relative to the axial length or larger eye diameter relative to body length (Baumann et al., 2016; Hall, 2008) determined by morphological analysis with electromicroscopy or analysis of digital images
- Morphological live imaging + Aqueous outflow tract visualization (Chawla et al., 2018)

Taxonomic applicability:
Taxonomic applicability: Applicable to a large range of species. For instance, eye length is positively correlated with visual acuity across mammals (Heesy and Hall 2010; Veilleux and Kirk 2014), birds (Hall and Heesy 2011), and fishes (Baumann et al., 2016; Caves et al., 2017; Corral-López et al., 2017).
Sex applicability: Difference in male/female probably due to general differences in body size, highlighted by some studies (Corral-López et al., 2017; Svanbäck and Johansson, 2019).

References:
Baumann, L., Ros, A., Rehberger, K., Neuhauss, S.C.F., Segner, H., 2016. Thyroid disruption in zebrafish (Danio rerio) larvae: Different molecular response patterns lead to impaired eye development and visual functions. Aquat. Toxicol. 172, 44–55. https://doi.org/10.1016/j.aquatox.2015.12.015
Bejarano-Escobar, R., Blasco, M., DeGrip, W.J., Oyola-Velasco, J.A., Martín-Partido, G., Francisco-Morcillo, J., 2010. Eye development and retinal differentiation in an altricial fish species, the senegalese sole (Solea senegalensis, Kaup 1858). J. Exp. Zool. Part B Mol. Dev. Evol. 314 B, 580–605. https://doi.org/10.1002/jez.b.21363
Brooke, M.D.L., Hanley, S., Laughlin, S.B., 1999. The scaling of eye size with body mass in birds. Proc. R. Soc. B Biol. Sci. 266, 405–412. https://doi.org/10.1098/rspb.1999.0652
Caves, E.M., Sutton, T.T., Johnsen, S., 2017. Visual acuity in ray-finned fishes correlates with eye size and habitat. J. Exp. Biol. 220, 1586–1596. https://doi.org/10.1242/jeb.151183
Chawla, B., Swain, W., Williams, A.L., Bohnsack, B.L., 2018. Retinoic acid maintains function of neural crest–derived ocular and craniofacial structures in adult zebrafish. Investig. Ophthalmol. Vis. Sci. 59, 1924–1935. https://doi.org/10.1167/iovs.17-22845
Corral-López, A., Garate-Olaizola, M., Buechel, S.D., Kolm, N., Kotrschal, A., 2017. On the role of body size, brain size, and eye size in visual acuity. Behav. Ecol. Sociobiol. 71. https://doi.org/10.1007/s00265-017-2408-z
Hall, M.I., 2008. Comparative analysis of the size and shape of the lizard eye. Zoology 111, 62–75. https://doi.org/10.1016/j.zool.2007.04.003
Kang, P., Wildsoet, C.F., 2016. Acute and short-term changes in visual function with multifocal soft contact lens wear in young adults. Contact Lens Anterior Eye 39, 133–140. https://doi.org/10.1016/j.clae.2015.09.004
Karvonen, A., Seppälä, O., 2008. Eye fluke infection and lens size reduction in fish: A quantitative analysis. Dis. Aquat. Organ. 80, 21–26. https://doi.org/10.3354/dao01918
Kashyap, B., Frederickson, L.C., & Stenkamp, D.L., 2008. Mechanisms for persistent microphthalmia following ethanol exposure during retinal neurogenesis in zebrafish embryos. Vis. Neurosci. 24(3), 409–421. https://doi.org/10.1017/S0952523807070423
Kirk, E.C., 2006. Effects of activity pattern on eye size and orbital aperture size in primates. J. Hum. Evol. 51, 159–170. https://doi.org/10.1016/j.jhevol.2006.02.004
Le, H.G., Dowling, J.E., & Cameron, D.J., 2012. Early retinoic acid deprivation in developing zebrafish results in microphthalmia. Vis. Neurosci. 29(4–5), 219–228. https://doi.org/10.1017/S0952523812000296
Marsh-Armstrong, N., Mccaffery, P., Gilbert, W., Dowling, J.E., & Dräger, U.C., 1994. Retinoic acid is necessary for development of the ventral retina in zebrafish. Proc. Natl. Acad. Sci. U S A. 91(15), 7286–7290. https://doi.org/10.1073/pnas.91.15.7286
Ross, C.F., Kirk, E.C., 2007. Evolution of eye size and shape in primates. J. Hum. Evol. 52, 294–313. https://doi.org/10.1016/j.jhevol.2006.09.006
Stenkamp, D.L., Frey, R.A., Mallory, D.E., & Shupe, E.E., 2002. Embryonic Retinal Gene Expression in Sonic-You Mutant Zebrafish. Dev. Dyn., 225, 344–350. https://doi.org/10.1002/dvdy.10165
Svanbäck, R., Johansson, F., 2019. Predation selects for smaller eye size in a vertebrate: Effects of environmental conditions and sex. Proc. R. Soc. B Biol. Sci. 286. https://doi.org/10.1098/rspb.2018.2625
Wold, M., Beckmann, M., Poitra, S., Espinoza, A., Longie, R., Mersereau, E., Darland, D.C., Darland, T., 2017. The longitudinal effects of early developmental cadmium exposure on conditioned place preference and cardiovascular physiology in zebrafish. Aquat. Toxicol. 191, 73–84. https://doi.org/10.1016/j.aquatox.2017.07.017